Pathway figure: Role of Interleukin-18 in the Pathophysiology of Allergic Diseases
Paper: Role of Interleukin-18 in the Pathophysiology of Allergic Diseases. Nathan L. Sanders, et al. Cytokine Growth Factor Rev. ;32:31-39. PMC5124539, F2
Automatic matches of the figure's words to Homo sapiens gene names (unchecked): TNF, FOXP3, IL13, IL4

Caption: Pro-inflammatory pathway of IL-18 in the maturation and activation of T cell subsets are demonstrated by red arrows and anti-inflammatory pathway by green arrows, and blue arrows indicates that IL-18 has a role in a number of inflammatory cells activation to promote autoimmune and allergic diseases. The presented summary indicates that IL-18 is involved in natural killer T cells activation, induces B cell differentiation, and conversion of naïve T cells to Th2 cells. IL-18 can stimulate the conversion in vitro of Th1 cells to “super Th1 cells” that produce Th2 cytokines that promotes autoimmune and allergic diseases and in synergy with IL-12 activates T regulatory cell activity and Th1 cytokine to release anti-inflammatory cytokines.
